L-Asparagine (cpd00132) in ModelSEED biochemistry

formula C4H8N2O3, charge 0, mass 132.0; SMILES NC(=O)C[C@H]([NH3+])C(=O)[O-]; InChIKey DCXYFEDJOCDNAF-REOHCLBHSA-N

Synonyms: (-)-asparagine; (2S)-2-ammonio-3-carbamoylpropanoate; (2S)-2-azaniumyl-3-carbamoylpropanoate; (2S)-4-amino-2-ammonio-4-oxobutanoate; (2S)-4-amino-2-azaniumyl-4-oxobutanoate; (S)-2,4-diamino-4-oxobutanoic acid; (S)-asparagine; 2,4-diamino-4-oxobutanoic acid, (S)-

KEGG C00152; MetaCyc ASN; ChEBI 58048; BiGG asn__L

Formed in:
- ATP + NH3 + L-Aspartate <=> ADP + Phosphate + H+ + L-Asparagine (rxn00339, EC 6.3.1.4)
- ATP + NH3 + L-Aspartate <=> PPi + AMP + H+ + L-Asparagine (rxn00340, EC 6.3.1.1, 6.3.5.4)
- H2O + ATP + L-Aspartate + L-Glutamine <=> PPi + AMP + L-Glutamate + H+ + L-Asparagine (rxn00416, EC 6.3.5.4)
- H2O + N4-(Acetyl-beta-D-glucosaminyl)asparagine <=> N-Acetyl-D-glucosamine + L-Asparagine (rxn00936, EC 3.2.2.11)
- L-Asparagine [outside] <=> L-Asparagine [inside] (rxn05220)
- H+ [outside] + L-Asparagine [outside] <=> H+ [inside] + L-Asparagine [inside] (rxn05508)
- H2O [inside] + ATP [inside] + L-Asparagine [outside] => ADP [inside] + Phosphate [inside] + H+ [inside] + L-Asparagine [inside] (rxn08160, EC 3.6.3.21)
- ATP + L-Aspartate + L-Glutamine => PPi + AMP + L-Glutamate + L-Asparagine (rxn11214)
- H+ [outside] + Asparagine [outside] <=> H+ [inside] + L-Asparagine [inside] (rxn11321)
- H2O + gly-asn-L <=> Glycine + L-Asparagine (rxn12645)
- H+ [outside] + L-Asparagine [inside] <=> H+ [inside] + L-Asparagine [outside] (rxn13229)
- H2O + N4-(Acetyl-beta-D-glucosaminyl)asparagine <=> L-Asparagine + N-Acetyl-beta-D-glucosamine (rxn15163, EC 3.2.2.11)
- H2O + gly-asn <=> Glycine + L-Asparagine (rxn18041, EC 3.4.13.18)
- H2O + H+ + Charged-ASN-tRNAs <=> L-Asparagine + ASN-tRNAs (rxn22923, EC 3.1.1.29)
- H2O + gly-L-asn <=> Glycine + L-Asparagine (rxn30245)
- L-Asparagine [inside] + Na+ [inside] <=> L-Asparagine [outside] + Na+ [outside] (rxn34491)
- H2O + N-(9Z-octadecenoyl)-L-asparagine <=> L-Asparagine + Oleate (rxn55612)
- H2O + H+ + an N-(fatty acyl)-L-asparagine <=> Carboxylic acid + L-Asparagine (rxn55613)
- PPi + (L-asparaginyl)adenylate => ATP + L-Asparagine (rxn59154)
Consumed in:
- H2O + L-Asparagine <=> NH3 + L-Aspartate (rxn00342, EC 3.5.1.1, 3.5.1.38)
- L-Asparagine <=> H2O + L-3-Cyanoalanine (rxn00937, EC 4.2.1.65)
- H+ + L-Asparagine + Hydroxylamine => NH3 + L-Aspartylhydroxamate (rxn01083, EC 2.3.2.7)
- 0.4928 L-Glutamate + 0.7723 Glycine + 0.5051 L-Alanine + 0.6114 L-Lysine + 0.2801 L-Aspartate + 0.3653 L-Arginine + 0.4928 L-Glutamine + 0.4091 L-Serine + 0.2145 L-Methionine + 0.1028 L-Tryptophan + 0.3329 L-Phenylalanine + 0.2097 L-Tyrosine + 0.1073 L-Cysteine + 0.6555 L-Leucine + 0.1546 L-Histidine + 0.3041 L-Proline + 0.2801 L-Asparagine + 0.5807 L-Valine + 0.3526 L-Threonine + 0.5107 L-Isoleucine <=> Protein (rxn05296)
- L-Asparagine + 2-Oxo acid <=> 2-Oxosuccinamate + Amino acid (rxn05983, EC 2.6.1.14)
- L-Asparagine + 2-Oxo acid <=> 2-Oxosuccinamate + L-Amino acid (rxn05984, EC 2.6.1.14)
- ATP + L-Asparagine + tRNA(Asn) <=> PPi + AMP + H+ + Asn-tRNA(Asn) (rxn06434, EC 6.1.1.22)
- ATP + L-Alanine + L-Asparagine <=> ADP + Phosphate + H+ + Ala-Asn (rxn09929)
- ATP + L-Asparagine + tRNA(Asn) <=> PPi + AMP + L-asparaginyl-tRNA(asn) (rxn11114)
- 430.6 ATP + 3.6 L-Glutamate + 9.2 Glycine + 8.6 L-Alanine + 7.2 L-Lysine + 3.1 L-Aspartate + 4.1 L-Arginine + 6.4 L-Glutamine + 5.1 L-Serine + 2.5 L-Methionine + 1.7 L-Tryptophan + 3.8 L-Phenylalanine + 2.7 L-Tyrosine + 3.4 L-Cysteine + 8.7 L-Leucine + 1.5 L-Histidine + 3.5 L-Proline + 5.9 L-Asparagine + 7.2 L-Valine + 5.6 L-Threonine + 6.1 L-Isoleucine <=> 430.6 ADP + 430.6 Phosphate + 100 PROT (rxn11295)
- ATP + L-Asparagine + tRNA <=> PPi + AMP + H+ + Asn-tRNA(Asn) (rxn12891)
- ATP [inside] + L-Asparagine [outside] + tRNA [inside] <=> PPi [inside] + AMP [inside] + H+ [inside] + Asn-tRNA(Asn) [inside] (rxn13173)
- L-Asparagine + 2-Oxo-carboxylates <=> 2-Oxosuccinamate + Amino-Acids-20 (rxn17651, EC 2.6.1.14)
- ATP + L-Asparagine + ASN-tRNAs <=> PPi + AMP + 2 H+ + Charged-ASN-tRNAs (rxn19209, EC 6.1.1.22)
- Glyoxalate + L-Asparagine <=> Glycine + 2-Oxosuccinamate (rxn19210, EC 2.6.1.-)
- L-Asparagine + CPLX0-7733 <=> CPLX0-7735 (rxn28721)
- L-Asparagine <=> L-Asparagine_biomass (rxn34293)
- L-Asparagine <=> H2O + protein-linked asparagine residue (N-glycosylation site) (rxn34342)
- O2 + 2-Oxoglutarate + L-Asparagine => CO2 + Succinate + (2S,3S)-3-Hydroxyasparagine (rxn40243, EC 1.14.11.39)
- ATP + L-Asparagine + ASN-tRNAs <=> PPi + AMP (rxn40703, EC 6.1.1.22)
- 8 NADPH + O2 + L-Alanine + L-Serine + 12 H+ + Malonyl-CoA + L-Asparagine + Albizziin + Fatty-Acids + Polyketide-ACP-Proteins + Hydroxymalonyl-ACP + Aminomalonyl-PCP <=> 9 H2O + 8 NADP + CoA + 2 CO2 + 2 ACP + proto-zwittermicin A-L-alaninyl-[PKS] (rxn45823)
- L-Asparagine + a 2-oxocarboxylate <=> 2-Oxosuccinamate + L-Amino acid (rxn49307)
- 2-Oxoglutarate + L-Asparagine <=> L-Glutamate + 2-Oxosuccinamate (rxn53329)
- L-Asparagine <=> D-Asparagine (rxn54636)
- H2O + O2 + L-Asparagine => NH3 + H2O2 + 2-Oxosuccinamate (rxn55010)
- Pyruvate + L-Asparagine <=> L-Alanine + 2-Oxosuccinamate (rxn56517)
- L-Asparagine + Hydroxypyruvate <=> L-Serine + 2-Oxosuccinamate (rxn56518)
- 12 ATP + L-Glutamate + L-Lysine + L-Aspartate + Ornithine + L-Phenylalanine + L-Cysteine + L-Leucine + L-Histidine + L-Asparagine + 3 L-Isoleucine => H2O + 12 PPi + 12 AMP + 12 H+ + Bacitracin A (rxn56737)
- ATP + L-Asparagine + a holo [ClbN polyketide synthase] <=> PPi + AMP (rxn58327)